MNXR99443: fatty acid synthase - tetra-methyl octacosanoic acid

Reaction: (S)-methylmalonyl-CoA (MNXM1107904) + 2 NADPH (MNXM738702) + Tri-methyl hexacosanoate (MNXM7836) = CO2 (MNXM13) + Tetra-methyl octacosanoate (MNXM5940) + 2 NADP(+) (MNXM5) + CoA (MNXM727276) + H2O (WATER)
Not balanced or not checked.
Compounds:
- (S)-methylmalonyl-CoA (MNXM1107904; chebi:57327), C25H35N7O19P3S, charge -5, SMILES C[C@@H](C(=O)[O-])C(=O)SCCNC(=O)CCNC(=O)[C@H](O)C(C)(C)COP(=O)([O-])OP(=O)([O-])OC[C@H]1O[C@@H](N2C=NC3=C2N=CN=C3N)[C@H](O)[C@@H]1OP(=O)([O-])[O-]
- NADPH (MNXM738702; chebi:57783), C21H26N7O17P3, charge -4, SMILES NC(=O)C1=CN([C@@H]2O[C@H](COP(=O)([O-])OP(=O)([O-])OC[C@H]3O[C@@H](N4C=NC5=C4N=CN=C5N)[C@H](OP(=O)([O-])[O-])[C@@H]3O)[C@@H](O)[C@H]2O)C=CC1
- Tri-methyl hexacosanoate (MNXM7836; biggM:tmhexc)
- CO2 (MNXM13; chebi:16526), CO2, charge 0, SMILES O=C=O
- Tetra-methyl octacosanoate (MNXM5940; biggM:tamocta)
- NADP(+) (MNXM5; chebi:58349), C21H25N7O17P3, charge -3, SMILES NC(=O)C1=CC=C[N+]([C@@H]2O[C@H](COP(=O)([O-])OP(=O)([O-])OC[C@H]3O[C@@H](N4C=NC5=C4N=CN=C5N)[C@H](OP(=O)([O-])[O-])[C@@H]3O)[C@@H](O)[C@H]2O)=C1
- CoA (MNXM727276; chebi:57287), C21H32N7O16P3S, charge -4, SMILES CC(C)(COP(=O)([O-])OP(=O)([O-])OC[C@H]1O[C@@H](N2C=NC3=C2N=CN=C3N)[C@H](O)[C@@H]1OP(=O)([O-])[O-])[C@@H](O)C(=O)NCCC(=O)NCCS
- H2O (WATER; mnx:WATER), H2O, charge 0, SMILES [H]O[H]

The same reaction in each source database:
- BiGG FASm280: CO2 CO2 + Coenzyme A + H2O H2O + 2 Nicotinamide adenine dinucleotide phosphate + Tetra-methyl octacosanoate = 3 H+ + (S)-Methylmalonyl-CoA + 2 Nicotinamide adenine dinucleotide phosphate - reduced + Tri-methyl hexacosanoate
- ModelSEED rxn10738 (fatty acid synthase - tetra-methyl octacosanoic acid; FASm280): 2 NADPH + 3 H+ + D-methylmalonyl-CoA + tri-methyl hexacosanoate = H2O + 2 NADP + CoA + CO2 + tetra-methyl octacosanoate
